Lipoprotein biosynthesis (diacylglyceryl transfer) in Cereibacter sphaeroides (strain ATCC 17025 / ATH 2.4.3) (Rhodobacter sphaeroides)

Class: Protein modification

Member: Phosphatidylglycerol--prolipoprotein diacylglyceryl transferase, gene lgt (Rsph17025_0260), UniProt A4WP56, EC 2.5.1.145
  L-cysteinyl-[prolipoprotein] + a 1,2-diacyl-sn-glycero-3-phospho-(1'-sn-glycerol) = an S-1,2-diacyl-sn-glyceryl-L-cysteinyl-[prolipoprotein] + sn-glycerol 1-phosphate + H(+) [RHEA:56712]
  Location: Cell inner membrane; Multi-pass membrane protein
  Function: Catalyzes the transfer of the diacylglyceryl group from phosphatidylglycerol to the sulfhydryl group of the N-terminal cysteine of a prolipoprotein, the first step in the formation of mature lipoproteins.
  Evidence for the pathway: by sequence model
